MNXR120637: reaction in the MetaNetX namespace

Reaction: 2 S-adenosyl-L-homocysteine (MNXM1102167) + 3-hydroxy-4-methyl-anthranilate pentapeptide lactone (MNXM164228) + a holo-[AcmD acyl-carrier protein] (MNXM164461) + 5 H(+) (MNXM1) + 3 ADP (MNXM40333) + 3 phosphate (MNXM9) = L-proline (MNXM114) + 2 S-adenosyl-L-methionine (MNXM1363767) + a 3-hydroxy-4-methyl-anthranilyl-L-threonyl-D-valyl-[AcmD acyl-carrier protein] (MNXM164427) + L-valine (MNXM199) + glycine (MNXM29) + 3 ATP (MNXM3)
Mass and charge balanced.
Compounds:
- S-adenosyl-L-homocysteine (MNXM1102167; chebi:57856), C14H20N6O5S, charge 0, SMILES NC1=NC=NC2=C1N=CN2[C@@H]1O[C@H](CSCC[C@H]([NH3+])C(=O)[O-])[C@@H](O)[C@H]1O
- 3-hydroxy-4-methyl-anthranilate pentapeptide lactone (MNXM164228; metacycM:CPD-18437), C31H46N6O8, charge 0, SMILES CC1=CC=C(C(=O)N[C@@H]2C(=O)N[C@H](C(C)C)C(=O)N3CCC[C@H]3C(=O)N(C)CC(=O)N(C)[C@@H](C(C)C)C(=O)O[C@@H]2C)C(N)=C1O
- a holo-[AcmD acyl-carrier protein] (MNXM164461; metacycM:Holo-AcmD-Proteins), C14H25N3O8PS*2, charge -1, SMILES [*]N[C@@H](COP(=O)([O-])OCC(C)(C)[C@@H](O)C(=O)NCCC(=O)NCCS)C([*])=O
- H(+) (MNXM1; mnx:PROTON), H, charge 1, SMILES [H+]
- ADP (MNXM40333; chebi:456216), C10H12N5O10P2, charge -3, SMILES NC1=NC=NC2=C1N=CN2[C@@H]1O[C@H](COP(=O)([O-])OP(=O)([O-])[O-])[C@@H](O)[C@H]1O
- phosphate (MNXM9; chebi:43474), HO4P, charge -2, SMILES [H]OP(=O)([O-])[O-]
- L-proline (MNXM114; chebi:60039), C5H9NO2, charge 0, SMILES O=C([O-])[C@@H]1CCC[NH2+]1
- S-adenosyl-L-methionine (MNXM1363767; chebi:59789), C15H23N6O5S, charge 1, SMILES C[S+](CC[C@H]([NH3+])C(=O)[O-])C[C@H]1O[C@@H](N2C=NC3=C2N=CN=C3N)[C@H](O)[C@@H]1O
- a 3-hydroxy-4-methyl-anthranilyl-L-threonyl-D-valyl-[AcmD acyl-carrier protein] (MNXM164427; metacycM:4-MHA-THR-VAL-AcmD-Proteins), C31H48N6O13PS*2, charge -1, SMILES [*]N[C@@H](COP(=O)([O-])OCC(C)(C)[C@@H](O)C(=O)NCCC(=O)NCCSC(=O)[C@H](NC(=O)[C@@H](NC(=O)C1=C(N)C(O)=C(C)C=C1)[C@@H](C)O)C(C)C)C([*])=O
- L-valine (MNXM199; chebi:57762), C5H11NO2, charge 0, SMILES CC(C)[C@H]([NH3+])C(=O)[O-]
- glycine (MNXM29; chebi:57305), C2H5NO2, charge 0, SMILES [NH3+]CC(=O)[O-]
- ATP (MNXM3; chebi:30616), C10H12N5O13P3, charge -4, SMILES NC1=NC=NC2=C1N=CN2[C@@H]1O[C@H](COP(=O)([O-])OP(=O)([O-])OP(=O)([O-])[O-])[C@@H](O)[C@H]1O
EC numbers: 6.3.1

The same reaction in each source database:
- MetaCyc RXN-17073: 2 S-adenosyl-L-methionine + a 3-hydroxy-4-methyl-anthranilyl-L-threonyl-D-valyl-[AcmD acyl-carrier protein] + L-valine + L-proline + glycine + 3 ATP => 3-hydroxy-4-methyl-anthranilate pentapeptide lactone + 2 S-adenosyl-L-homocysteine + a holo-[AcmD acyl-carrier protein] + 3 ADP + 3 phosphate + 5 H+
